EC 2.4.1.B70: cyanidin 3-O-[2-O-(2-O-(sinapoyl)-beta-D-xylosyl) 6-O-(p-coumaroyl)-beta-D-glucoside] 5-O-[6-O-(malonyl)-beta-D-glucoside] 4-O-beta-D-glucosyltransferase (acyl-glucose) (BRENDA)
Reaction: 1-O-(4-coumaroyl)-beta-D-glucose + cyanidin 3-O-[2-O-(2-O-(sinapoyl)-beta-D-xylosyl)-6-O-(6-(4-coumaroyl))-beta-D-glucoside] 5-O-[6-O-(malonyl)-beta-D-glucoside] = 4-coumarate + cyanidin 3-O-[2-O-(2-O-(sinapoyl)-beta-D-xylosyl)-6-O-(6-(4-O-betaD-glucosyl)-4-coumaroyl)-beta-D-glucoside] 5-O-[6-O-(malonyl)-beta-D-glucoside]
Class: Transferases > Glycosyltransferases > Hexosyltransferases
Synonyms: AAGT, acyl-glucose-dependent anthocyanin glucosyltransferase, BGLU10

Protein:
- A0A1Q2U2F1, A0A1Q2U2F5 (A0A1Q2U2F1: breeding lines 13-517 and 09-512; A0A1Q2U2F5: breeding lines 13-517 and 09-512); Delphinium grandiflorum [Ishii 2017]
- BGLU10 (Q93ZI4) (cf. EC 3.2.1.21); Arabidopsis thaliana [Miyahara 2013]

Natural substrates and products:
- anthocyanin profiling in sepals; Delphinium grandiflorum [Ishii 2017]
- glucosylation occurs at the 4-coumarate moiety of the anthocyanin molecule cyanidin 3-O-[2-O-(2-O-(sinapoyl)xylosyl) 6-O-(p-coumaroyl) glucoside] 5-O-[6-O-(malonyl) glucoside] leading to completion of the main anthocyanin structure. Enzyme is more efficient with hydroxycinnamoyl-glucoses (C6-C3-glucoses) than benzoyl-glucose derivatives; Arabidopsis thaliana [Miyahara 2013]
- 1-O-(4-coumaroyl)-beta-D-glucose + cyanidin 3-O-[2-O-(2-O-(sinapoyl)-beta-D-xylosyl)-6-O-(6-(4-coumaroyl))-beta-D-glucoside] 5-O-[6-O-(malonyl)-beta-D-glucoside] -> 4-coumarate + cyanidin 3-O-[2-O-(2-O-(sinapoyl)-beta-D-xylosyl)-6-O-(6-(4-O-beta-D-glucosyl)-4-coumaroyl)-beta-D-glucoside] 5-O-[6-O-(malonyl)-beta-D-glucoside] (i.e. A9 anthocyanin molecule; product: i.e. A11 anthocyanin molecule); Arabidopsis thaliana [Miyahara 2013]
- delphinidin 3-rutinoside-7-(6-(p-hydroxybenzoyl)-glucoside) + p-hydroxybenzoyl-glucose -> delphinidin 3-rutinoside-7-(6-(4-(glucosyl)-oxybenzoyl)-glucoside) + 4-hydroxybenzol; Delphinium grandiflorum [Ishii 2017]

Function:
- AA7BG-GT appears to be encoded by duplicate genes (given the presence of transcripts corresponding to AA7BG-GT1 and AA7BG-GT2), and no delphinium lines showing loss of AA7BG-GT activity in sepals have been found; Delphinium grandiflorum [Ishii 2017]
- metabolism (the enzyme is involved in the pathway of delphinidin 3-rutinoside in delphinium sepals); Delphinium grandiflorum [Ishii 2017]
- physiological function (BGLU10 KO lines accumulate substrate cyanidin 3-O-[2-O-(2-O-(sinapoyl)xylosyl) 6-O-(p-coumaroyl) glucoside] 5-O-[6-O-(malonyl) glucoside]. The expression pattern of BGLU10 and the increase in acyl-glucose-dependent anthocyanin glucosyltransferase activity are consistent with the ratio of accumulating A11 to A9 anthocyanin); Arabidopsis thaliana [Miyahara 2013]

Expression:
- highest levels of BGLU10 expression are observed on day 4 after anthocyanin induction; Arabidopsis thaliana [Miyahara 2013]

Source tissue:
- flower; Delphinium grandiflorum [Ishii 2017]
- sepal; Delphinium grandiflorum [Ishii 2017]

Variants:
- disruption of genes for the AA7BG-GT enzyme leads to loss of both Dp3R7GBG and violdelphin accumulation and of AA7BGGT enzyme activity in 09-512 petals; Delphinium grandiflorum [Ishii 2017]

pH optimum:
- 7.5 (assay at); Delphinium grandiflorum [Ishii 2017]

pH range:
- 6-6.5; Arabidopsis thaliana [Miyahara 2013]

Temperature optimum:
- 25-30 °C; Arabidopsis thaliana [Miyahara 2013]
- 35 °C (assay at); Delphinium grandiflorum [Ishii 2017]

Cloning:
- two independent genes for acyl-glucose-dependent anthocyanin 7-(6-(p-hydroxybenzoyl)-glucoside) glucosyltransferases (AA7BGGT) are identified. Two cDNAs, AA7BG-GT1 and AA7BG-GT2 cDNA with similar but non-identical nucleotide sequences are isolated, genomic structure. AA7BG-GT appears to be encoded by duplicate genes (given the presence of transcripts corresponding to AA7BG-GT1 and AA7BG-GT2), and no delphinium lines showing loss of AA7BG-GT activity in sepals have been found. Expression analysis of gene BGGT1; Delphinium grandiflorum [Ishii 2017]
- two independent genes for acyl-glucose-dependent anthocyanin 7-(6-(p-hydroxybenzoyl)-glucoside) glucosyltransferases (AA7BGGT) are identified. Two cDNAs, AA7BG-GT1 and AA7BG-GT2 cDNA with similar but non-identical nucleotide sequences are isolated, genomic structure. AA7BG-GT appears to be encoded by duplicate genes (given the presence of transcripts corresponding to AA7BG-GT1 and AA7BG-GT2), and no delphinium lines showing loss of AA7BG-GT activity in sepals have been found. Expression analysis of gene BGGT2; Delphinium grandiflorum [Ishii 2017]

Names used:
- AA7BG-GT1; Delphinium grandiflorum [Ishii 2017]
- AA7BG-GT2; Delphinium grandiflorum [Ishii 2017]
- AA7BGGT; Delphinium grandiflorum [Ishii 2017]
- AAGT; Arabidopsis thaliana [Miyahara 2013]
- acyl-glucose-dependent anthocyanin 7-(6-(p-hydroxybenzoyl)-glucoside) glucosyltransferases; Delphinium grandiflorum [Ishii 2017]
- acyl-glucose-dependent anthocyanin glucosyltransferase; Arabidopsis thaliana, Delphinium grandiflorum [Miyahara 2013, Ishii 2017]
- BGGT1; Delphinium grandiflorum [Ishii 2017]
- BGGT2; Delphinium grandiflorum [Ishii 2017]
- BGLU10; Arabidopsis thaliana [Miyahara 2013]

References:
[Miyahara 2013] Miyahara, T.; Sakiyama, R.; Ozeki, Y.; Sasaki, N. Acyl-glucose-dependent glucosyltransferase catalyzes the final step of anthocyanin formation in Arabidopsis (2013), J. Plant Physiol., 170, 619-624.
[Ishii 2017] Ishii, I.; Sakaguchi, K.; Fujita, K.; Ozeki, Y.; Miyahara, T. A double knockout mutant of acyl-glucose-dependent anthocyanin glucosyltransferase genes in Delphinium grandiflorum (2017), J. Plant Physiol., 216, 74-78 .